Mechanisms underlying the inhibition of interferon signaling by viruses
Mechanisms underlying the inhibition of interferon signaling by viruses. Anand S Devasthanam. Virulence. 2014 Feb 15;5(2):270-277. PMC3956502

Figure 4. A summary of viral mechanisms that target the JAK-STAT signaling pathway. NS5 and V proteins prevent the activation of TYK2 and JAK1 respectively; V proteins are also involved in STAT sequestration. NS5 and SV5 degrade STAT proteins; C proteins prevent the formation of activated STAT dimers and HCV core proteins induce SOCS expression. ISRE, interferon stimulated response element; GAS, gamma interferon activation site.

Possible Homo sapiens genes, matched automatically to the figure's text: JAK1, TYK2, JAK2, STAT2
